Glycolysis
Survival of glucose phosphate isomerase null somatic cells and germ cells in adult mouse chimaeras. Margaret A. Keighren, et al. Biol Open. 2016 May 15;5(5):596-610. PMC4874354, Fig. 8

Glycolysis. (A) Outline of glycolysis showing relationship with both the pentose phosphate pathway and fructose, including the Hers pathway (dotted lines indicate where multiple steps are not shown). (B) Summary showing how the pentose phosphate pathway might, in principle, bypass a block in glycolysis at GPI by producing fructose 6-phosphate and glyceraldehyde 3-phosphate, which enter glycolysis at steps 3 and 6 respectively. However, this is likely to be inefficient. (C) Summary showing how fructose can act as a substrate for glycolysis and bypass a block in glycolysis at GPI, either if it is phosphorylated to fructose 6-phosphate, which enters glycolysis at step 3, or if its phosphorylated to fructose 1-phosphate, which enters the Hers pathway and produces glyceraldehyde 3-phosphate, which enters glycolysis at step 6. Seminal fluid is rich in fructose so fructose-fuelled glycolysis may explain how GPI1 null spermatozoa are able to function. If appropriate substrates for the TCA cycle are available, energy may also be produced in some cell types without involvement of glycolysis. The full enzyme names at each step in glycolysis are: (1) HK, hexokinase; (2) GPI, glucose phosphate isomerase; (3) PFK, phosphofructokinase; (4) ALDO, aldolase; (5) TPI, triosephosphate isomerase; (6) GAPDH, glyceraldehyde 3-phosphate dehydrogenase; (7) PGK, phosphoglycerate kinase; (8) PGM, phosphoglycerate mutase; (9) ENO, enolase; (10) PK, pyruvate kinase. Lactate dehydrogenase (LDH) is also shown. Other abbreviations: 1,3-bisPG, 1,3-bisphosphoglycerate; 2-PG, 2-phosphoglycerate; 3-PG, 3-phosphoglycerate; DHAP, dihydroxyacetone phosphate; Fructose-1-P (or F1P), fructose-1-phosphate; Fructose-1,6 bisP (or F1,6bisP), fructose 1,6-bisphosphate; Fructose-6-P (or F6P), fructose 6-phosphate; GAP, glyceraldehyde 3-phosphate; Glucose-6-P (or G6P), glucose 6-phosphate; HP, Hers pathway; PEP, phosphoenolpyruvate; PPP, pentose phosphate pathway.

Possible Homo sapiens genes, matched automatically to the figure's text: GPI, GAPDH, HP
